Organism: Mycobacterium tuberculosis H37Rv
Source: Abasy Atlas

Activated targets (28):
- prpD, methylcitrate dehydratase PrpD: weak evidence
- ppe49, PPE family protein PPE49: weak evidence
- prpR, transcriptional regulator: weak evidence
- Rv0569, hypothetical protein: weak evidence
- hrp1, hypoxic response protein: weak evidence
- Rv2623, universal stress protein: weak evidence
- Rv2628, hypothetical protein: weak evidence
- Rv2629, hypothetical protein: weak evidence
- cut2, cutinase: weak evidence
- Rv1734c, hypothetical protein: weak evidence
- Rv0572c, hypothetical protein: weak evidence
- fdxA, ferredoxin: weak evidence
- Rv3127, hypothetical protein: weak evidence
- nrdZ, vitamin B12-dependent ribonucleoside-diphosphate reductase: weak evidence
- Rv0571c, hypothetical protein: weak evidence
- Rv3131, NAD(P)H nitroreductase: weak evidence
- Rv1996, universal stress protein: weak evidence
- hspX, alpha-crystallin: weak evidence
- Rv2006, trehalose-6-phosphate phosphatase OtsB: weak evidence
- Rv3134c, universal stress protein: weak evidence
- acg, NAD(P)H nitroreductase acg: weak evidence
- ctpF, cation transporter ATPase F: weak evidence
- Rv0079, hypothetical protein: weak evidence
- Rv3126c, hypothetical protein: weak evidence
- tgs1, diacyglycerol O-acyltransferase: weak evidence
- Rv1738, hypothetical protein: weak evidence
- fadA5, acetyl-CoA acetyltransferase FadA: weak evidence
- Rv2005c, universal stress protein: weak evidence

Repressed targets (8):
- Rv1036c: weak evidence
- nadD, nicotinate-nucleotide adenylyltransferase: weak evidence
- crgA, cell division protein CrgA: weak evidence
- Rv2336, hypothetical protein: weak evidence
- mazF1, toxin MazF1: weak evidence
- Rv2307A, glycine-rich protein: weak evidence
- Rv2709, transmembrane protein: weak evidence
- ldtA, L,D-transpeptidase LdtA: weak evidence

Targets with no stated sign (140):
- Rv0634c, glyoxalase II: weak evidence
- hsaC, extradiol dioxygenase: weak evidence
- ald, L-alanine dehydrogenase: weak evidence
- Rv0042c, transcriptional regulator: weak evidence
- nirD, nitrite reductase small subunit NirD: weak evidence
- Rv0566c, hypothetical protein: weak evidence
- Rv0157A, hypothetical protein: weak evidence
- Rv3737, transmembrane protein: weak evidence
- menB, 1,4-dihydroxy-2-naphthoyl-CoA synthase: weak evidence
- Rv2807, hypothetical protein: weak evidence
- Rv2300c, metallo-hydrolase: weak evidence
- Rv3007c, oxidoreductase: weak evidence
- lipP, esterase/lipase LipP: weak evidence
- frdA, fumarate reductase flavoprotein subunit: weak evidence
- pcp, pyrrolidone-carboxylate peptidase: weak evidence
- Rv1523, methyltransferase: weak evidence
- Rv1019, transcriptional regulator: weak evidence
- ctpI, cation-transporter ATPase I: weak evidence
- Rv3188, hypothetical protein: weak evidence
- Rv2622, methyltransferase: weak evidence
- Rv1339, hypothetical protein: weak evidence
- ppe36, PPE family protein PPE36: weak evidence
- Rv0842, integral membrane protein: weak evidence
- Rv3354, hypothetical protein: weak evidence
- pimB, alpha-(1-6)-phosphatidylinositol monomannoside mannosyltransferase: weak evidence
- mce4F, Mce family protein Mce4: weak evidence
- lipX, lipase LipX: weak evidence
- Rv2952, phthiotriol/phenolphthiotriol dimycocerosates methyltransferase: weak evidence
- glmU, bifunctional UDP-N-acetylglucosamine pyrophosphorylase/glucosamine-1-phosphate N-acetyltransferase: weak evidence
- Rv2708c, hypothetical protein: weak evidence
- Rv0681, transcriptional regulator: weak evidence
- Rv3916c, hypothetical protein: weak evidence
- cysA1, sulfate ABC transporter ATP-binding protein CysA: weak evidence
- Rv0774c, hypothetical protein: weak evidence
- Rv0876c, transmembrane protein: weak evidence
- Rv2023c, hypothetical protein: weak evidence
- cysM, O-phosphoserine sulfhydrylase: weak evidence
- PE_PGRS62, PE-PGRS family protein PE_PGRS62: weak evidence
- cyp125, steroid C26-monooxygenase: weak evidence
- Rv3351c, hypothetical protein: weak evidence
- Rv1035c: weak evidence
- citA, citrate synthase 2: weak evidence
- echA2, enoyl-CoA hydratase EchA2: weak evidence
- lppZ, lipoprotein LppZ: weak evidence
- Rv1986, amino-acid transporter: weak evidence
- mazE1, antitoxin MazE1: weak evidence
- sigE, ECF RNA polymerase sigma factor SigE: weak evidence
- Rv3142c, hypothetical protein: weak evidence
- Rv3120, hypothetical protein: weak evidence
- espA, ESX-1 secretion-associated protein EspA: weak evidence
- Rv1573, phage protein: weak evidence
- Rv2034, ArsR family HTH-type transcriptional repressor: weak evidence
- Rv2036, hypothetical protein: weak evidence
- pks6, membrane bound polyketide synthase: weak evidence
- metK, S-adenosylmethionine synthetase: weak evidence
- smc, chromosome partition protein Smc: weak evidence
- mce1D, Mce family protein Mce1D: weak evidence
- Rv1359, transcriptional regulator: weak evidence
- Rv3741c, oxidoreductase: weak evidence
- rpoC, DNA-directed RNA polymerase subunit beta': weak evidence
- Rv0634A, hypothetical protein: weak evidence
- mshB, 1D-myo-inositol 2-acetamido-2-deoxy-alpha-D-glucopyranoside deacetylase: weak evidence
- Rv1954c, hypothetical protein: weak evidence
- vapB46, antitoxin VapB46: weak evidence
- yrbE1A, membrane protein: weak evidence
- Rv3922c, membrane protein insertion efficiency factor: weak evidence
- Rv2621c, transcriptional regulator: weak evidence
- Rv0877, hypothetical protein: weak evidence
- Rv1954A: weak evidence
- gltB, glutamate synthase large subunit: weak evidence
- PPE56, PPE family protein PPE56: weak evidence
- rpsG, 30S ribosomal protein S7: weak evidence
- Rv3777, oxidoreductase: weak evidence
- lprI, lipoprotein LprI: weak evidence
- rpsK, 30S ribosomal protein S11: weak evidence
- Rv3143, response regulator: weak evidence
- Rv2347c, ESAT-6 like protein EsxP: weak evidence
- rph, ribonuclease PH: weak evidence
- ponA1, bifunctional penicillin-insensitive transglycosylase/penicillin-sensitive transpeptidase: weak evidence
- Rv3386, transposase: weak evidence
- Rv0010c, membrane protein: weak evidence
- Rv2951c, phthiodiolone/phenolphthiodiolone dimycocerosates ketoreductase: weak evidence
- cas2, CRISPR-associated endoribonuclease Cas2: weak evidence
- Rv2307B, glycine-rich protein: weak evidence
- Rv2635, hypothetical protein: weak evidence
- Rv1116, hypothetical protein: weak evidence
- Rv0356c, hypothetical protein: weak evidence
- esxG, ESAT-6 like protein EsxG: weak evidence
- Rv2370c, hypothetical protein: weak evidence
- Rv1405c, methyltransferase: weak evidence
- rnpA, ribonuclease P protein component: weak evidence
- rplK, 50S ribosomal protein L11: weak evidence
- Rv2795c, hypothetical protein: weak evidence
- lpqZ, lipoprotein LpqZ: weak evidence
- oxyS, oxidative stress response regulatory protein OxyS: weak evidence
- ndhA, NADH dehydrogenase NdhA: weak evidence
- Rv0378, hypothetical protein: weak evidence
- Rv1977, hypothetical protein: weak evidence
- Rv3096, hypothetical protein: weak evidence
- Rv0881, tRNA/rRNA methyltransferase: weak evidence
- Rv0609A, hypothetical protein: weak evidence
- PE_PGRS46, PE-PGRS family protein PE_PGRS46: weak evidence
- PE_PGRS44, PE-PGRS family protein PE_PGRS44: weak evidence
- Rv0393, hypothetical protein: weak evidence
- Rv0012, membrane protein: weak evidence
- papA1, acyltransferase PapA: weak evidence
- fabG, short-chain type dehydrogenase/reductase: weak evidence
- Rv2366c, transmembrane protein: weak evidence
- fbpB, diacylglycerol acyltransferase/mycolyltransferase Ag85B: weak evidence
- Rv2779c, Lrp/AsnC family transcriptional regulator: weak evidence
- PE22, PE family protein PE22: weak evidence
- Rv0318c, integral membrane protein: weak evidence
- PE_PGRS59, PE-PGRS family protein PE_PGRS59: weak evidence
- tgs4, diacyglycerol O-acyltransferase: weak evidence
- Rv2286c, hypothetical protein: weak evidence
- tig, trigger factor: weak evidence
- Rv2038c, sugar ABC transporter ATP-binding protein: weak evidence
- Rv0228, acyltransferase: weak evidence
- Rv2520c, membrane protein: weak evidence
- PE_PGRS33, PE-PGRS family protein PE_PGRS33: weak evidence
- PE_PGRS30, PE-PGRS family protein PE_PGRS30: weak evidence
- Rv1792, pseudo: weak evidence
- Rv2287, Na(+)/H(+) transporter: weak evidence
- Rv1985c, HTH-type transcriptional regulator: weak evidence
- Rv3179, hypothetical protein: weak evidence
- Rv1572c: weak evidence
- rimM, 16S rRNA processing protein RimM: weak evidence
- coaD, phosphopantetheine adenylyltransferase: weak evidence
- ppe51, PPE family protein PPE51: weak evidence
- ahcY, adenosylhomocysteinase: weak evidence
- pknI, serine/threonine-protein kinase PknI: weak evidence
- argC, N-acetyl-gamma-glutamyl-phoshate reductase: weak evidence
- Rv0158, transcriptional regulator: weak evidence
- Rv1824, hypothetical protein: weak evidence
- Rv1065, hypothetical protein: weak evidence
- fadA6, acetyl-CoA acetyltransferase FadA: weak evidence
- fadA2, acetyl-CoA acetyltransferase FadA: weak evidence
- vapC14, ribonuclease VapC14: weak evidence
- bcp, peroxiredoxin: weak evidence
- lpqV, lipoprotein LpqV: weak evidence

Regulon: devR regulon
Regulator gene: two component transcriptional regulator DevR
